Reaction: alpha-D-glucose (MNXM1105027) + aldehydo-D-glucose (MNXM1364062) = isomaltose (MNXM1107787) + H2O (WATER)
Mass and charge balanced.

The same reaction in each source database:
- ModelSEED: H2O + Brachiose = alpha-D-Glucose + D-Glucose

Names: alpha-limit dextrinase; 3.2.1.10-RXN.c; dextrin 6-glucanohydrolase; dextrin 6alpha-glucanohydrolase; exo-oligo-1,6-glucosidase; isomaltase; limit dextrinase (erroneous); oligo-1,6-glucosidase; oligosaccharide 6-alpha-glucohydrolase; oligosaccharide alpha-1,6-glucohydrolase; sucrase-isomaltase
EC numbers: 3.2.1.10 (oligo-1,6-glucosidase)
Source identifiers: ModelSEED rxn17891
MetaNetX MNXR174306
